An enzyme

Reaction
- 3 nitrite + 2 H+ = 2 nitric oxide + nitrate + H2O

Reactions in KEGG
- 3 Nitrite <=> 2 Nitric oxide + Nitrate + H2O (R09751)

Substrates
- nitrite; H+

Products
- nitric oxide; nitrate; H2O

The enzyme described above: nitrite dismutase
EC 1.7.6.1
Class: Oxidoreductases > Acting on other nitrogenous compounds as donors > With a nitrogenous group as acceptor
Systematic name: nitrite:nitrite oxidoreductase
Also called: Prolixin S; Nitrophorin 7

Comment
- Contains ferriheme b. The enzyme is one of the nitrophorins from the salivary gland of the blood-feeding insect Rhodnius prolixus. Nitric oxide produced induces vasodilation after injection. Nitrophorins 2 and 4 can also catalyse this reaction.

Orthologs
- nitrite dismutase (NP7, K22962)

History
- EC 1.7.6.1 created 2011

References
- He C and Knipp M. Formation of nitric oxide from nitrite by the ferriheme b protein nitrophorin 7. J Am Chem Soc 131:12042-3 (2009) PMID:19655755
- He C et al. Formation of the complex of nitrite with the ferriheme b beta-barrel proteins nitrophorin 4 and nitrophorin 7. Biochemistry 49:5841-51 (2010) PMID:20524697
